# References for The Guanylate Cyclase (GC) Family (TC 8.A.85)

Dickey, D.M., A.B. Edmund, N.M. Otto, T.S. Chaffee, J.W. Robinson, and L.R. Potter. (2016). Catalytically Active Guanylyl Cyclase B Requires Endoplasmic Reticulum-mediated Glycosylation, and Mutations That Inhibit This Process Cause Dwarfism. J. Biol. Chem. 291: 11385-11393.
Frees, A., K.B. Assersen, M. Jensen, P.B.L. Hansen, P.M. Vanhoutte, K. Madsen, A. Federlein, L. Lund, A. Toft, and B.L. Jensen. (2020). Natriuretic peptides relax human intrarenal arteries through natriuretic peptide receptor type-A recapitulated by soluble guanylyl cyclase agonists. Acta Physiol (Oxf) e13565. [Epub: Ahead of Print]
Koller, K.J., D.G. Lowe, G.L. Bennett, N. Minamino, K. Kangawa, H. Matsuo, and D.V. Goeddel. (1991). Selective activation of the B natriuretic peptide receptor by C-type natriuretic peptide (CNP). Science 252: 120-123.
Kuhn, M. (2016). Molecular Physiology of Membrane Guanylyl Cyclase Receptors. Physiol. Rev. 96: 751-804.
Legueux-Cajgfinger, Y., M. Velusamy, S. Fathallah, B. Vallin, L. Duca, M. Dauchez, P. Vincent, I. Limon, and R. Blaise. (2023). Unraveling the inhibitory mechanism of adenylyl cyclase 8E: New insights into regulatory pathways of cAMP signal integration. Biochim. Biophys. Acta. Mol. Cell Res 1871: 119645. [Epub: Ahead of Print]
Scott, W., I.G.Y. Wong, J. Cramer, D. Horton, D. Basel, R.J. Teng, M. Muriello, and A. Elkadri. (2024). Clinical course and therapeutic trial for a case of congenital secretory diarrhea due to novel GUCY2C variant. Am J Med Genet A 194: e63489.
Smith, M., N. Whittock, A. Searle, M. Croft, C. Brewer, and M. Cole. (2007). Phenotype of autosomal dominant cone-rod dystrophy due to the R838C mutation of the GUCY2D gene encoding retinal guanylate cyclase-1. Eye (Lond) 21: 1220-1225.
Steinbrecher, K.A. (2014). The multiple roles of guanylate cyclase C, a heat stable enterotoxin receptor. Curr Opin Gastroenterol 30: 1-6.